Possible Homo sapiens genes, matched automatically to the figure's text: CCR1

Caption: A Novel Pathway Links GA Signaling with Cold Stress Response in Arabidopsis.Members of the GRF transcription factor family are transcriptionally regulated by GA and DELLAs during cold stress. New data indicating that GRF5 represses CBF gene expression suggests crosstalk between the GA pathway in the cold and broader cold stress-induced transcriptional changes. (Reprinted from , Figure 9A.)
Paper: The Cold Never Bothered Me Anyway: DELLA-Interacting GROWTH REGULATING FACTORS Mediate Plant Growth in Cold Stress. Rachel Shahan. Plant Cell. 2020 Apr;32(4):797-798. PMC7145467, F1
Pathway figure: Cold Never Bothered Me Anyway: DELLA-Interacting GROWTH REGULATING FACTORS Mediate Plant Growth in Cold Stress
